MNXR154033: 4-methyl-trans-pent-2-enoyl-ACP NAD oxidoreductase A-specific

Reaction: 4-methyl-pentanoyl-ACP + NADP(+) = 4-methyl-trans-pent-2-enoyl-ACP + NADPH
Not balanced or not checked.
Compounds:
- 4-methyl-pentanoyl-ACP (MNXM1091968; biggM:4mpACP)
- NADP(+) (MNXM5; chebi:58349), C21H25N7O17P3, charge -3, SMILES NC(=O)C1=CC=C[N+]([C@@H]2O[C@H](COP(=O)([O-])OP(=O)([O-])OC[C@H]3O[C@@H](N4C=NC5=C4N=CN=C5N)[C@H](OP(=O)([O-])[O-])[C@@H]3O)[C@@H](O)[C@H]2O)=C1
- 4-methyl-trans-pent-2-enoyl-ACP (MNXM1091969; biggM:4mtpACP)
- NADPH (MNXM738702; chebi:57783), C21H26N7O17P3, charge -4, SMILES NC(=O)C1=CN([C@@H]2O[C@H](COP(=O)([O-])OP(=O)([O-])OC[C@H]3O[C@@H](N4C=NC5=C4N=CN=C5N)[C@H](OP(=O)([O-])[O-])[C@@H]3O)[C@@H](O)[C@H]2O)C=CC1

The same reaction in each source database:
- BiGG 4MTRPE (4-methyl-trans-pent-2-enoyl-ACP NAD oxidoreductase A-specific): Nicotinamide adenine dinucleotide phosphate + 4-methyl-pentanoyl-ACP = H+ + Nicotinamide adenine dinucleotide phosphate - reduced + 4-methyl-trans-pent-2-enoyl-ACP
